EC 1.4.3.22: diamine oxidase (BRENDA) (part 1 of 5)
Synonyms: ABP1, AGAO, Amiloride-binding protein, Amine oxidase, BSAO, Copper amine oxidase, DAO, Diamine oxidase, EC 1.4.3.6, ELAO, GPAO, hDAO, histaminase, histamine dehydrogenase, histamine oxidase, LCAO, LSAO, methylputrescine oxidase, More, MPO, N-methylputrescine oxidase, pea seedling amine oxidase, PKAO, PPLO, PSAO, pWGH15, rhDAO
KEGG pathways: Arginine and proline metabolism; Biosynthesis of secondary metabolites; Histidine metabolism; Isoquinoline alkaloid biosynthesis; Phenylalanine metabolism; Tropane, piperidine and pyridine alkaloid biosynthesis; Tryptophan metabolism; Tyrosine metabolism; beta-Alanine metabolism
MetaCyc pathways: 1-methylpyrrolinium biosynthesis; L-phenylalanine degradation IV (mammalian, via side chain); L-tryptophan degradation VI (via tryptamine); L-tryptophan degradation X (mammalian, via tryptamine); aromatic biogenic amine degradation (bacteria); beta-alanine biosynthesis I; dopamine degradation; histamine degradation; phenylethanol biosynthesis; phenylethylamine degradation I; putrescine degradation IV; salidroside biosynthesis
BRENDA pathways: alanine metabolism; histidine metabolism; tryptophan metabolism

Crabbe, M.J.; Kavanagh, J.P. The purification and preliminary investigation of fumarase, peroxidase, diamine oxidase and adenosine deaminase from human seminal plasma (1977), Biochem. Soc. Trans., 5, 735-737.
Organisms: Homo sapiens
Substrates and products: RCH2NH2 + H2O + O2 -> RCHO + NH3 + H2O2
Specific activity: 0.22 µmol/min/mg (enzyme from seminal plasma)
Source tissue: seminal plasma

Boswell, H.D.; Drไger, B.; McLauchlan W.R.; Portsteffen, A.; Robins D.J.; Robins R.J.; Walton, N.J. Specificities of the enzymes of N-alkyltropane biosynthesis in Brugmansia and Datura (1999), Phytochemistry, 52, 871-878.
Organisms: Brugmansia x candida
Protein: hybrid
Substrates and products: 1,4-diaminobutane + H2O + O2 -> 4-aminobutanal + NH3 + H2O2 (56% activity compared to activity with N-methylputrescine); cadaverine + H2O + O2 -> 5-aminopentanal + NH3 + H2O2 (15% activity compared to activity with N-methylputrescine); N-(2-fluoroethyl)putrescine + H2O + O2 -> N-(2-fluoroethyl)aminobutanal + NH3 + H2O2 (same activity as with N-methylputrescine as substrate); N-ethylcadaverine + H2O + O2 -> 5-(ethylamino)pentanal + NH3 + H2O2 (17% activity compared to activity with N-methylputrescine); N-ethylputrescine + H2O + O2 -> 4-(ethylamino)butanal + NH3 + H2O2 (same activity as with N-methylputrescine as substrate); N-methylcadaverine + H2O + O2 -> 5-(methylamino)pentanal + NH3 + H2O2 (16% activity compared to activity with N-methylputrescine); N-methylputrescine + H2O + O2 -> 4-(methylamino)butanal + NH3 + H2O2 (best substrate); N-n-propylputrescine + H2O + O2 -> 4-propylaminobutanal + NH3 + H2O2 (50% of the activity compared to N-methylputrescine as substrate)
Function: physiological function (study of the enzymes of N-alkyltropane biosynthesis: tropinone reductase I (EC 1.1.1.206), tropinone reductase II (EC 1.1.1.236), and tropin:acyl-CoA transferase, pseudotropine:acyl-CoA transferase)
Source tissue: hairy root culture
Names used: MPO; N-methylputrescine oxidase

Mondovi, B.; Costa, M.T.; Agro, A.F.; Rotilio, G. Pyridoxal phosphate as a prosthetic group of pig kidney diamine oxidase (1967), Arch. Biochem. Biophys., 119, 373-381.
Organisms: Sus scrofa
Substrates and products: RCH2NH2 + H2O + O2 -> RCHO + NH3 + H2O2
Cofactors: pyridoxal 5'-phosphate (enzyme may contain pyridoxal phosphate)
Inhibitors (-): cyanide; Isonicotinic acid hydrazide; phenylhydrazine; Semicarbazide
Specific activity: 1.27 µmol/min/mg

Floris, G.; Fadda, M.B.; Pellegrini, M.; Corda, M.; Agro, A.F. Purification of pig kidney diamine oxidase by gel-exclusion chromatography (1976), FEBS Lett., 72, 179-181.
Organisms: Sus scrofa
Substrates and products: RCH2NH2 + H2O + O2 -> RCHO + NH3 + H2O2
Metals and ions: copper (copper protein)
Specific activity: 1.6 µmol/min/mg
Source tissue: kidney
Purification: affinity chromatography on AH-Sepharose

Srivastava, S.K.; Prakash, V. Purification and properties of pea cotyledon and embryo diamine oxidase (1977), Phytochemistry, 16, 189-190.
Organisms: Pisum sativum
Substrates and products: benzylamine + H2O + O2 -> benzaldehyde + NH3 + H2O2; RCH2NH2 + H2O + O2 -> RCHO + NH3 + H2O2
KM: 0.09 mM for putrescine (embryo enzyme); 0.16 mM for putrescine (cotyledon enzyme)
Specific activity: 60.1 µmol/min/mg (enzyme from embryo); 79.6 µmol/min/mg (enzyme from cotyledon)
Source tissue: embryo; seedling
pH optimum: 7.5
Thermal stability: 70 °C (15 min, embryo enzyme loses 10% of activity, cotyledon enzyme loses 80% of activity)

Nylen, U.; Szybek, P. Kinetic and other characteristics of diamine oxidase of pea seedlings (1974), Acta Chem. Scand. B, 28, 1153-1160.
Organisms: Pisum sativum
Reaction and mechanism: histamine + H2O + O2 = (imidazol-4-yl)acetaldehyde + NH3 + H2O2 (ping-pong mechanism is suggested)
Substrates and products: RCH2NH2 + H2O + O2 -> RCHO + NH3 + H2O2
Source tissue: seedling

Bardsley, W.G.; Crabbe, M.J.C.; Shindler, J.S. Kinetics of the diamine oxidase reaction (1973), Biochem. J., 131, 459-469.
Organisms: Sus scrofa
Reaction and mechanism: histamine + H2O + O2 = (imidazol-4-yl)acetaldehyde + NH3 + H2O2 (mechanism)
Substrates and products: p-dimethylaminomethylbenzylamine + H2O + O2 -> p-dimethylaminomethylbenzaldehyde + NH3 + H2O2; RCH2NH2 + H2O + O2 -> RCHO + NH3 + H2O2
Inhibitors (-): H2O2 (uncompetitive vs. p-dimethylaminomethylbenzylamine); NH3 (competitive vs. p-dimethylaminomethylbenzylamine, uncompetitive vs. O2)
Ki: 0.3 mM for H2O2 (vs. p-dimethylaminomethylbenzylamine); 0.5 mM for H2O2 (vs. O2); 33.8 mM for NH3 (vs. p-dimethylaminomethylbenzylamine); 36 mM for NH3 (vs. O2)

Costa, M.T.; Rotilio, G.; Agro, A.F.; Vallogini, M.P.; Mondovi, B. On the active site of diamine oxidase: kinetic studies (1971), Arch. Biochem. Biophys., 147, 8-13.
Organisms: Sus scrofa
Substrates and products: butylamine + H2O + O2 <=> butanal + NH3 + H2O2; ethylamine + H2O + O2 <=> acetaldehyde + NH3 + H2O2; ethylenediamine + H2O + O2 <=> ?; histamine + H2O + O2 -> (imidazol-4-yl)acetaldehyde + NH3 + H2O2; L-lysine methyl ester + H2O + O2 -> ?; propylamine + H2O + O2 <=> propanal + NH3 + H2O2; RCH2NH2 + H2O + O2 -> RCHO + NH3 + H2O2
Inhibitors (-): m-phenylenediamine (competitive vs. cadaverine); no substrate inhibition with monoamines; substrate inhibition with diamines; o-phenyldiamine; o-phenylenediamine (competitive vs. cadaverine)
Ki: 10 mM for o-phenyldiamine; 10 mM for m-phenyldiamine
KM: 0.065 mM for histamine (at pH 7.4); 0.083 mM for histamine (at pH 6.3); 0.17 mM for histamine (at pH 8.5); 0.73 mM for cadaverine (at pH 7.4); 0.83 mM for cadaverine (at pH 8.5); 1.3 mM for cadaverine (at pH 6.3); 3 mM for Butylamine (at pH 8.5); 4 mM for Butylamine (at pH 6.3); 5 mM for Butylamine (at pH 7.4); 6.5 mM for lysine methylester (at pH 7.4); 6.6 mM for Propylamine (at pH 7.4); 66 mM for ethylamine (at pH 7.4); 66 mM for ethylenediamine (at pH 7.4)
Source tissue: kidney

Stesina, L.N.; Akopyan, Z.I.; Gorkin, V.Z. Modification of catalytic properties of amine oxidases (1971), FEBS Lett., 16, 349-351.
Organisms: Sus scrofa
Substrates and products: RCH2NH2 + H2O + O2 -> RCHO + NH3 + H2O2 (treatment of diamine oxidase with reducing agents induces ability to catalyze oxidative deamination of substrates of monoamine oxidase EC 1.4.3.4)
Specific activity: 0.046 µmol/min/mg (oxidation of histamine, H2S treated enzyme); 0.054 µmol/min/mg (oxidation of tyramine, H2S treated enzyme); 0.058 µmol/min/mg (oxidation of serotonine creatine sulfate, H2S treated enzyme); 0.11 µmol/min/mg (oxidation of tryptamine, H2S treated enzyme); 0.13 µmol/min/mg (oxidation of putrescine, H2S treated enzyme); 0.21 µmol/min/mg (oxidation of cadeverine, H2S treated enzyme); 0.216 µmol/min/mg (oxidation of N-methyl-beta-phenylethylamine, H2S treated enzyme); 0.31 µmol/min/mg (oxidation of histamine); 0.38 µmol/min/mg (oxidation of putrescine); 0.51 µmol/min/mg (oxidation of cadeverine)
Source tissue: kidney (cortex)

Stevanato, R.; Porchia, M.; Befani, O.; Mondovi, B.; Rigo, A. Characterization of free and immobilized amine oxidases (1989), Biotechnol. Appl. Biochem., 11, 266-272.
Organisms: Bos taurus, Sus scrofa
Substrates and products: 1,4-diaminobutane + H2O + O2 -> 4-aminobutanal + NH3 + H2O2 [Sus scrofa]; 1,5-diaminopentane + H2O + O2 -> 5-aminopentanal + NH3 + H2O2 [Sus scrofa]; benzylamine + H2O + O2 -> benzaldehyde + NH3 + H2O2 [Bos taurus]; histamine + H2O + O2 -> (imidazol-4-yl)acetaldehyde + NH3 + H2O2 [Sus scrofa]; propylamine + H2O + O2 <=> propanal + NH3 + H2O2 [Bos taurus]; RCH2NH2 + H2O + O2 -> RCHO + NH3 + H2O2 [Sus scrofa, Bos taurus]; spermidine + H2O + O2 -> ? [Bos taurus]
KM: 0.013 mM for histamine (free enzyme) [Sus scrofa]; 0.87 mM for putrescine (free enzyme) [Sus scrofa]; 1.5 mM for spermidine (free enzyme) [Bos taurus]; 1.7 mM for benzylamine (immobilized enzyme) [Bos taurus]; 1.8 mM for putrescine (immobilized enzyme) [Sus scrofa]; 1.8 mM for histamine (immobilized enzyme) [Sus scrofa]; 2.4 mM for spermidine (immobilized enzyme) [Bos taurus]; 2.6 mM for cadaverine (free enzyme) [Sus scrofa]; 3.4 mM for Propylamine (immobilized enzyme) [Bos taurus]; 4.1 mM for benzylamine (free enzyme) [Bos taurus]; 5.5 mM for Propylamine (free enzyme) [Bos taurus]; 8.1 mM for cadaverine (immobilized enzyme) [Sus scrofa]
Source tissue: kidney [Sus scrofa]
pH optimum: 7 (free enzyme) [Bos taurus]; 8 (immobilized enzyme) [Bos taurus]

Bieganski, T.; Kusche, J.; Lorenz, W.; Hesterberg, R.; Stahlknecht, C.D.; Feussner, K.D. Distribution and properties of human intestinal diamine oxidase and its relevance for the histamine catabolism (1983), Biochim. Biophys. Acta, 756, 196-203.
Organisms: Canis lupus familiaris, Cavia porcellus, Homo sapiens, Mus musculus, Oryctolagus cuniculus, Rattus norvegicus, Sus scrofa
Natural substrates and products: RCH2NH2 + H2O + O2 -> RCHO + NH3 + H2O2 [Rattus norvegicus]; RCH2NH2 + H2O + O2 -> RCHO + NH3 + H2O2 (enzyme plays a protective role against histamine in diseases such as ischaemic bowel syndrome, mesenteric infarction and ulcerative colitis) [Cavia porcellus, Mus musculus, Homo sapiens, Sus scrofa, Oryctolagus cuniculus, Canis lupus familiaris]
Substrates and products: 1,10-diaminodecane + H2O + O2 -> 10-aminodecanal + NH3 + H2O2 [Homo sapiens]; 1,2-diaminoethane + H2O + O2 -> 2-aminoethanal + NH3 + H2O2 [Homo sapiens]; 1,3-diaminopropane + H2O + O2 -> 3-aminopropanal + NH3 + H2O2 [Homo sapiens]; 1,4-diaminobutane + H2O + O2 -> 4-aminobutanal + NH3 + H2O2 [Homo sapiens, Sus scrofa]; 1,5-diaminopentane + H2O + O2 -> 5-aminopentanal + NH3 + H2O2 [Homo sapiens, Sus scrofa]; 1,6-diaminohexane + H2O + O2 -> 6-aminohexanal + NH3 + H2O2 [Homo sapiens]; 1,7-diaminoheptane + H2O + O2 -> 7-aminoheptanal + NH3 + H2O2 [Homo sapiens]; 1,8-diaminooctane + H2O + O2 -> 8-aminooctanal + NH3 + H2O2 [Homo sapiens]; 1,9-diaminononane + H2O + O2 -> 9-aminononanal + NH3 + H2O2 [Homo sapiens]; 2-methylhistamine + H2O + O2 -> ? [Homo sapiens]; 5-methylhistamine + H2O + O2 -> ? [Homo sapiens]; histamine + H2O + O2 -> (imidazol-4-yl)acetaldehyde + NH3 + H2O2 [Homo sapiens, Sus scrofa]; N(pi)-methylhistamine + H2O + O2 -> ? [Homo sapiens]; N(tau)-methylhistamine + H2O + O2 -> ? [Homo sapiens]; RCH2NH2 + H2O + O2 -> RCHO + NH3 + H2O2 [Cavia porcellus, Mus musculus, Sus scrofa, Oryctolagus cuniculus, Canis lupus familiaris]; RCH2NH2 + H2O + O2 -> RCHO + NH3 + H2O2 (short-chain aliphatic diamines are deaminated with highest reaction velocity) [Homo sapiens]
Inhibitors (-): aminoguanidine [Canis lupus familiaris, Cavia porcellus, Mus musculus, Oryctolagus cuniculus, Rattus norvegicus, Sus scrofa]; aminoguanidine (0.00001 mM, 50% inhibition, putrescine or histamine as substrates) [Homo sapiens]
KM: 0.019 mM for histamine [Homo sapiens]; 0.083 mM for putrescine [Homo sapiens]; 0.097 mM for N(tau)-methylhistamine [Homo sapiens]
Specific activity: 0.012 µmol/min/mg [Homo sapiens]
Localisation: cytoplasm [Sus scrofa, Canis lupus familiaris]; cytoplasm (mainly in cytoplasm but to a considerable extent also in mitochondrial fraction) [Mus musculus, Homo sapiens, Rattus norvegicus]; cytoplasm (chiefly in cytoplasm) [Mus musculus, Rattus norvegicus, Oryctolagus cuniculus]; mitochondrion (mainly in cytoplasm but to a considerable extent also in mitochondrial fraction) [Mus musculus, Homo sapiens, Rattus norvegicus]; particle-bound [Cavia porcellus]
Source tissue: colonic mucosa [Oryctolagus cuniculus, Canis lupus familiaris]
pH optimum: 6.4-6.6 (histamine) [Homo sapiens]; 6.6-7 (putrescine) [Homo sapiens]
pH range: 6.2-7.8 (pH 6.2 and pH 7.8: about 75% activity, putrescine) [Homo sapiens]
Storage: -20°C, 24 h, 90% loss of activity [Homo sapiens]

Baylin, S.B.; Margolis, S. Purification of histaminase (diamine oxidase) from human pregnancy plasma by affinity chromatography (1975), Biochim. Biophys. Acta, 397, 294-306.
Organisms: Homo sapiens
Substrates and products: 1,4-diaminobutane + H2O + O2 -> 4-aminobutanal + NH3 + H2O2; histamine + H2O + O2 -> (imidazol-4-yl)acetaldehyde + NH3 + H2O2; RCH2NH2 + H2O + O2 -> RCHO + NH3 + H2O2 (no activity with benzylamine)
Inhibitors (-): aminoguanidine (0.02 mM, complete inhibition, oxidation of histamine); Iproniazid (0.1 mM, 68% inhibition); NaCl (200 mM, approx. 50% inhibition, almost complete inhibition of the purified enzyme with 1 M NaCl); Semicarbazide (0.1 mM, 99% inhibition, oxidation of histamine); tranylcypromine (slight)
Source tissue: blood plasma
Subunits: dimer (2 * 90000, SDS-PAGE)
Molecular weight: 90000 Da (2 * 90000, SDS-PAGE); 200000 Da (gel filtration)
Purification: affinity chromatography on cadaverine-Sepharose

Floris, G.; Giartosio, A.; Rinaldi, A. Diamine oxidase from Lens esculenta seedlings: purification and properties (1983), Phytochemistry, 22, 1871-1874.
Organisms: Lens culinaris
Substrates and products: 1,4-diaminobutane + H2O + O2 -> 4-aminobutanal + NH3 + H2O2; 1,5-diaminopentane + H2O + O2 -> 5-aminopentanal + NH3 + H2O2; 1,6-diaminohexane + H2O + O2 -> 6-aminohexanal + NH3 + H2O2; p-dimethylaminomethylbenzylamine + H2O + O2 -> p-dimethylaminomethylbenzaldehyde + NH3 + H2O2; RCH2NH2 + H2O + O2 -> RCHO + NH3 + H2O2 (no activity with histamine); spermidine + H2O + O2 -> ?
Cofactors: contains one carbonyl-like group per mol
Metals and ions: copper (enzyme contains 2 copper atoms); copper (enzyme contains 0.082% copper)
Inhibitors (-): aminoguanidine; Arcaine sulfate; beta-Bromoethylamine; cyanide; diethyldithiocarbamate; histamine; isoniazid; NaN3; phenylhydrazine; Semicarbazide; Sodium cyanide
Ki: 0.0000015 mM for phenylhydrazine; 0.0015 mM for beta-Bromoethylamine; 0.0055 mM for Semicarbazide; 0.045 mM for diethyldithiocarbamate; 2 mM for isoniazid; 3 mM for Sodium cyanide; 10 mM for Arcaine sulfate; 17 mM for histamine; 50 mM for NaN3
KM: 0.24 mM for putrescine; 0.4 mM for cadaverine
Specific activity: 70.8 µmol/min/mg (enzyme from seedlings)
Source tissue: seedling
Post-translational modification: glycoprotein (14% neutral sugar)
Subunits: dimer (2 * 78000, SDS-PAGE)
Molecular weight: 78000 Da (2 * 78000, SDS-PAGE); 187000 Da (sedimentation velocity)
pH optimum: 7.1 (putrescine)

Chaudhuri, M.M.; Ghosh, B. Purification and characterization of diamine oxidase from rice embryos (1984), Phytochemistry, 23, 241-243.
Organisms: Oryza sativa
Protein: rice
Substrates and products: 1,4-diaminobutane + H2O + O2 -> 4-aminobutanal + NH3 + H2O2; 1,5-diaminopentane + H2O + O2 -> 5-aminopentanal + NH3 + H2O2 (60% of activity with putrescine); RCH2NH2 + H2O + O2 -> RCHO + NH3 + H2O2
Cofactors: FAD (4 molecules of FAD per dimer)
Inhibitors (-): Ca2+ (10 mM, 37% inhibition); EDTA (10 mM, 80% inhibition); Hg2+ (10 mM, 80% inhibition); Mg2+ (10 mM, 37% inhibition); Pyridoxine-HCl (10 mM, 72% inhibition)
KM: 0.01 mM for putrescine
Specific activity: 0.0166 µmol/min/mg
Source tissue: seedling
Subunits: dimer (2 * 61200)
Molecular weight: 61200 Da (2 * 61200); 123000 Da (gel filtration)
pH optimum: 7.5 (putrescine)
Temperature optimum: 30 °C
Thermal stability: 100 °C (10 min, complete loss of activity)
Storage: 4°C, stable for 15 days

Delhaize, E.; Webb, J. Purification and characterization of diamine oxidase from clover leaves (1987), Phytochemistry, 26, 641-643.
Organisms: Trifolium subterraneum
Protein: clover
Substrates and products: cadaverine + H2O + O2 <=> 5-aminopentanal + NH3 + H2O2; putrescine + H2O + O2 <=> 4-aminobutanal + NH3 + H2O2; RCH2NH2 + H2O + O2 -> RCHO + NH3 + H2O2; spermidine + H2O + O2 <=> ?
Cofactors: presence of one carbonyl group per enzyme dimer
Metals and ions: copper (0.063% i.e. 1.5 copper atoms per dimer)
KM: 0.019 mM for cadaverine; 0.038 mM for putrescine; 0.074 mM for spermidine
Specific activity: 66 µmol/min/mg
Source tissue: leaf (young folded leaves of clover)
Subunits: dimer (2 * 80000, gel electrophoresis under denaturing conditions)
Molecular weight: 80000 Da (2 * 80000, gel electrophoresis under denaturing conditions); 150000 Da (gel filtration)
pH optimum: 7-8 (putrescine)
Purification: 3 isoenzymes

Yanagisawa, H.; Hirasawa, E.; Suzuki, Y. Purification and properties of diamine oxidase from pea epicotyls (1981), Phytochemistry, 20, 2105-2108.
Organisms: Pisum sativum
Substrates and products: RCH2NH2 + H2O + O2 -> RCHO + NH3 + H2O2
Cofactors: contains one carbonyl-like group per mol
Inhibitors (-): methylglyoxalbis(guanylhydrazone) (without preincubation competitive inhibitor, non-competitive after 1 h preincubation)
Ki: 0.017 mM for methylglyoxalbis(guanylhydrazone) (after preincubation for 1 h); 0.26 mM for methylglyoxalbis(guanylhydrazone) (without preincubation)
Specific activity: 69.62 µmol/min/mg (enzyme from epicotyl)
Subunits: dimer (2 * 85000, SDS-PAGE)
Molecular weight: 85000 Da (2 * 85000, SDS-PAGE); 180000 Da
Purification: phosphocellulose, methylglyoxalbis(guanylhydrazone)-Sepharose

Crabbe, M.J.C.; Waight, R.D.; Bardsley, W.G.; Barker, R.W.; Kelly, I.D.; Knowles, P.F. Human placental diamine oxidase. Improved purification and characterization of a copper- and manganese-containing amine oxidase with novel substrate specificity (1976), Biochem. J., 155, 679-687.
Organisms: Homo sapiens
Substrates and products: (8-arginine)-vasopressin + H2O + O2 -> ?; (8-lysine)-vasopressin + H2O + O2 -> ?; collagen + H2O + O2 -> ?; p-dimethylaminomethylbenzylamine + H2O + O2 -> p-dimethylaminomethylbenzaldehyde + NH3 + H2O2; RCH2NH2 + H2O + O2 -> RCHO + NH3 + H2O2; tropocollagen + H2O + O2 -> ?
Metals and ions: copper (1.0 gatom of copper per 70000 Da); Manganese (enzyme contains 1.2 gatom of manganese per 70000 Da subunit)
Specific activity: 7 µmol/min/mg
Source tissue: placenta
Subunits: monomer (1 * 70000-80000, SDS-PAGE)
Molecular weight: 80000 Da (gel filtration, variable PAGE, ultracentrifugation); 235000 Da (sedimentation equilibrium)

Tamura, H.; Horiike, K.; Fukuda, H.; Watanabe, T. Kinetic studies on the inhibition mechanism of diamine oxidase from porcine kidney by aminoguanidine (1989), J. Biochem., 105, 299-306.
Organisms: Sus scrofa
Substrates and products: RCH2NH2 + H2O + O2 -> RCHO + NH3 + H2O2
Inhibitors (-): aminoguanidine (model of inhibition mechanism)
Specific activity: 3.2 µmol/min/mg
Source tissue: kidney
Storage: -20°C, 100 mM sodium-potassium phosphate, pH 7.4, stable for at least one year

Dooley, D.M.; Golnik, K.C. Spectroscopic and kinetics studies of the inhibition of pig kidney diamine oxidase by anions (1983), J. Biol. Chem., 258, 4245-4248.
Organisms: Sus scrofa
Substrates and products: RCH2NH2 + H2O + O2 -> RCHO + NH3 + H2O2
Metals and ions: copper (copper plays a functional role in enzyme activity)
Inhibitors (-): N3-; NaN3 (uncompetitive vs. p-dimethylaminomethylbenzylamine, N3- is equatorially coordinated to a tetragonal Cu(II) center); SCN-; thiocyanate (uncompetitive vs. p-dimethylaminomethylbenzylamine, SCN- is equatorially coordinated to a tetragonal Cu(II) center)
Ki: 2 mM for N3-; 22.4 mM for SCN-
Specific activity: 1.44 µmol/min/mg
Source tissue: kidney

Rinaldi, A.; Floris, G.; Finazzi-Agro, A. Purification and properties of diamine oxidase from Euphorbia latex (1982), Eur. J. Biochem., 127, 417-422.
Organisms: Euphorbia characias
Substrates and products: 1,10-diaminodecane + H2O + O2 -> 10-aminodecanal + NH3 + H2O2; 1,4-diaminobutane + H2O + O2 -> 4-aminobutanal + NH3 + H2O2; 1,5-diaminopentane + H2O + O2 -> 5-aminopentanal + NH3 + H2O2; 1,6-diaminohexane + H2O + O2 -> 6-aminohexanal + NH3 + H2O2; 1,7-diaminoheptane + H2O + O2 -> 7-aminoheptanal + NH3 + H2O2; RCH2NH2 + H2O + O2 -> RCHO + NH3 + H2O2 (no activity with spermidine); RCH2NH2 + H2O + O2 -> RCHO + NH3 + H2O2 (no activity with benzylamine); RCH2NH2 + H2O + O2 -> RCHO + NH3 + H2O2 (no activity with p-dimethylaminomethylbenzylamine); RCH2NH2 + H2O + O2 -> RCHO + NH3 + H2O2 (no activity with histamine); RCH2NH2 + H2O + O2 -> RCHO + NH3 + H2O2 (only aliphatic diamines from C4 to C10 and cystamine are oxidized, enzymatic activity decreases sharply with increasing chain length of diamines); spermine + H2O + O2 -> ? (no reaction)
Cofactors: contains 2 carbonyl-like groups per dimer
Metals and ions: copper (enzyme contains 2 Cu2+ per dimer); Manganese (no manganese found)
Inhibitors (-): Arcaine sulfate; cyanide; diethyldithiocarbamate; Diethylthiocarbamate; histamine; isoniazid; NaCN; NaN3; phenylhydrazine; Semicarbazide
Ki: 0.00025 mM for phenylhydrazine; 0.004 mM for Arcaine sulfate; 0.05 mM for Semicarbazide; 0.12 mM for NaCN; 0.43 mM for Diethylthiocarbamate; 6 mM for histamine; 6 mM for isoniazid; 54 mM for NaN3
KM: 0.2 mM for putrescine; 0.2 mM for 1,4-diaminobutane; 0.47 mM for cadaverine; 0.47 mM for 1,5-Diaminopentane
Specific activity: 27 µmol/min/mg
Post-translational modification: glycoprotein (12% neutral sugar)
Subunits: dimer (2 * 72000, SDS-PAGE)
Molecular weight: 72000 Da (2 * 72000, SDS-PAGE); 140000 Da (gel filtration)
pH optimum: 7.1 (phosphate buffer); 7.6 (in Tris buffer)
Stability: purified enzyme does not withstand lyophilization
Storage: -20°C, in water or potassium phosphate buffer, indefinitely stable; 4°C, 50% loss of activity after 15 days

Cogoni, A.; Farci, R.; Medda, R.; Rinaldi, A.; Floris, G. Amine oxidase from Lathyrus cicera and Phaseolus vulgaris: purification and properties (1989), Prep. Biochem., 19, 95-112.
Organisms: Lathyrus cicera, Phaseolus vulgaris
Substrates and products: 1,4-diaminobutane + H2O + O2 -> 4-aminobutanal + NH3 + H2O2 [Phaseolus vulgaris, Lathyrus cicera]; 1,5-diaminopentane + H2O + O2 -> 5-aminopentanal + NH3 + H2O2 [Phaseolus vulgaris, Lathyrus cicera]; 1,6-diaminohexane + H2O + O2 -> 6-aminohexanal + NH3 + H2O2 [Phaseolus vulgaris, Lathyrus cicera]; 1,7-diaminoheptane + H2O + O2 -> 7-aminoheptanal + NH3 + H2O2 [Phaseolus vulgaris, Lathyrus cicera]; agmatine -> ? [Phaseolus vulgaris, Lathyrus cicera]; p-dimethylaminomethylbenzylamine + H2O + O2 -> p-dimethylaminomethylbenzaldehyde + NH3 + H2O2 [Phaseolus vulgaris, Lathyrus cicera]; RCH2NH2 + H2O + O2 -> RCHO + NH3 + H2O2 [Phaseolus vulgaris, Lathyrus cicera]; spermidine + H2O + O2 -> ? [Phaseolus vulgaris, Lathyrus cicera]; spermine + H2O + O2 -> ? [Phaseolus vulgaris, Lathyrus cicera]
Cofactors: pyrroloquinoline quinone (enzyme may contain pyrroloquinoline-quinione as prosthetic group) [Phaseolus vulgaris, Lathyrus cicera]
Metals and ions: copper (enzyme contains 0.082% copper) [Phaseolus vulgaris, Lathyrus cicera]
Inhibitors (-): beta-Bromoethylamine [Lathyrus cicera, Phaseolus vulgaris]; diethyldithiocarbamate [Lathyrus cicera, Phaseolus vulgaris]; NaCN [Lathyrus cicera, Phaseolus vulgaris]; phenylhydrazine [Lathyrus cicera, Phaseolus vulgaris]; Semicarbazide [Lathyrus cicera, Phaseolus vulgaris]
Ki: 0.00004 mM for phenylhydrazine [Phaseolus vulgaris]; 0.00006 mM for phenylhydrazine [Lathyrus cicera]; 0.0027 mM for beta-Bromoethylamine [Phaseolus vulgaris]; 0.003 mM for Semicarbazide [Phaseolus vulgaris]; 0.0063 mM for Semicarbazide [Lathyrus cicera]; 0.007 mM for beta-Bromoethylamine [Lathyrus cicera]; 0.07 mM for diethyldithiocarbamate [Lathyrus cicera]; 0.09 mM for diethyldithiocarbamate [Phaseolus vulgaris]; 0.3 mM for NaCN [Lathyrus cicera]; 0.83 mM for NaCN [Phaseolus vulgaris]
KM: 0.32 mM for putrescine [Lathyrus cicera]; 7 mM for putrescine [Phaseolus vulgaris]
Specific activity: 6.7 µmol/min/mg [Phaseolus vulgaris]; 50.8 µmol/min/mg [Lathyrus cicera]
Source tissue: seed [Phaseolus vulgaris, Lathyrus cicera]
Post-translational modification: glycoprotein (14% neutral sugar) [Phaseolus vulgaris, Lathyrus cicera]
Subunits: dimer (2 * 75000, SDS-PAGE) [Phaseolus vulgaris, Lathyrus cicera]
Molecular weight: 75000 Da (2 * 75000, SDS-PAGE) [Phaseolus vulgaris, Lathyrus cicera]; 150000 Da (gel filtration) [Phaseolus vulgaris, Lathyrus cicera]
pH optimum: 7 [Lathyrus cicera]; 7.5 [Phaseolus vulgaris]
Stability: enzyme does not withstand lyophilization [Phaseolus vulgaris, Lathyrus cicera]
Storage: -20°C, pH 7, indefinitely stable [Phaseolus vulgaris, Lathyrus cicera]

Matsuda, H.; Suzuki, Y. Purification and properties of the diamine oxidase from Vicia faba leaves (1981), Plant Cell Physiol., 22, 737-746.
Organisms: Vicia faba
Substrates and products: 1,4-diaminobutane + H2O + O2 -> 4-aminobutanal + NH3 + H2O2; 1,5-diaminopentane + H2O + O2 -> 5-aminopentanal + NH3 + H2O2; 2-phenylethylamine + H2O + O2 -> 2-phenylethanal + NH3 + H2O2; agmatine -> ?; benzylamine + H2O + O2 -> benzaldehyde + NH3 + H2O2; histamine + H2O + O2 -> (imidazol-4-yl)acetaldehyde + NH3 + H2O2; lysine + H2O + O2 -> 2-aminohexanoic acid + NH3 + H2O2; RCH2NH2 + H2O + O2 -> RCHO + NH3 + H2O2; spermidine + H2O + O2 -> ?; spermine + H2O + O2 -> ?; tryptamine -> ?; tyramine + H2O + O2 -> 4-hydroxyphenylethanal + NH3 + H2O2
Cofactors: 1 mol carbonyl-group per mol enzyme
Metals and ions: copper (2 copper atoms per mol of enzyme)
Inhibitors (-): 1,4-phenanthroline (0.1 mM); Cuprizone (0.1 mM); diethyldithiocarbamate; phenylhydrazine
Specific activity: 21.6 µmol/min/mg
Source tissue: leaf
Subunits: dimer (2 * 74000, SDS-PAGE)
Molecular weight: 74000 Da (2 * 74000, SDS-PAGE); 126000 Da (gel filtration)
pH optimum: 7 (cadaverine, histamine, agmatine); 7.2 (putrescine, spermidine, tryptamine); 7.7 (tyramine); 8.5 (dopamine, phenylethylamine, benzylamine); 8.6 (lysine)
Temperature optimum: 40 °C
Temperature range: 20-63 °C (about 50% activity at 20°C and 63°C)
pH stability: 3 (4 h, complete loss of activity); 3.5 (4 h, 50% loss of activity); 5-9 (30°C, stable); 11 (4 h, 50% loss of activity)
Thermal stability: 60 °C (10 min, pH 7.0, stable); 70 °C (10 min, pH 7, 100% loss of activity)

Sindhu, R.K.; Desai, H.V. Partial purification and characterization of diamine oxidase from groundnut embryo (1980), Indian J. Biochem. Biophys., 17, 194-197.
Organisms: Arachis hypogaea
Protein: groundnut
Substrates and products: putrescine + H2O + O2 <=> 4-aminobutanal + NH3 + H2O2; RCH2NH2 + H2O + O2 -> RCHO + NH3 + H2O2
KM: 0.927 mM for putrescine
Specific activity: 0.58 µmol/min/mg
Source tissue: embryo
pH optimum: 7
Thermal stability: 60 °C (20% activity is lost after 10 min); 70 °C (complete inactivation)
Purification: partial

Pec, P.; Zajoncova, L.; Jilek, M. Diamine oxidase from sainfon (Onobrychis viciifolia). Purification and some properties (1989), Biologia (Bratisl. ), 44, 1177-1184.
Organisms: Onobrychis viciifolia
Substrates and products: (E,Z)-1,4-diamino-2-butene + H2O + O2 -> 4-aminobut-2-enal + NH3 + H2O2; 1,4-diamino-2-butene + H2O + O2 <=> 4-aminobut-2-enal + NH3 + H2O2; 1,4-diaminobutane + H2O + O2 -> 4-aminobutanal + NH3 + H2O2; 1,5-diaminopentane + H2O + O2 -> 5-aminopentanal + NH3 + H2O2; RCH2NH2 + H2O + O2 -> RCHO + NH3 + H2O2 (no activity with benzylamine)
Inhibitors (-): 1,5-Diamino-3-pentanone; aminoguanidine; cyanide; histamine; hydroxylamine; NaN3; Semicarbazide
Ki: 0.00014 mM for hydroxylamine; 0.00016 mM for 1,5-diamino-pentanone; 0.00037 mM for aminoguanidine; 0.0097 mM for Semicarbazide; 0.83 mM for histamine; 2 mM for NaN3
KM: 0.21 mM for cadaverine; 0.36 mM for 1,4-diamino-2-butene; 0.72 mM for putrescine
Specific activity: 0.412 µmol/min/mg (enzyme from seedlings)
Source tissue: root; shoot
pH optimum: 7.7

Kang, J.H.; Cho, Y.D. Purification and properties of diamine oxidase from soybean (Glycine max) (1989), Hanguk Saenghwahakhoe Chi, 22, 361-366.
Organisms: Glycine max
Substrates and products: 1,4-diaminobutane + H2O + O2 -> 4-aminobutanal + NH3 + H2O2; RCH2NH2 + H2O + O2 -> RCHO + NH3 + H2O2; spermidine + H2O + O2 -> ?; spermine + H2O + O2 -> ?
KM: 0.028 mM for spermidine; 0.065 mM for spermine; 0.53 mM for putrescine
Specific activity: 19.6 units/mg, 1 unit is defined as the change in absorbance of 0.1 at 470 nm/min
Source tissue: axis
Subunits: dimer (2 * 70000, SDS-PAGE)
Molecular weight: 70000 Da (2 * 70000, SDS-PAGE); 145000 Da (gel filtration)
pH optimum: 7.5
pH range: 5-10 (pH 5 and pH 10: 50% activity)
Thermal stability: 70 °C (15 min, stable); 80 °C (15 min, complete loss of activity)

Matsumiya, M.; Otake, S. Lentil seedlings amine oxidase: preparation and properties of the copper-free enzyme (1986), Nippon Suisan Gakkaishi, 52, 1617-1623.
Organisms: Seriola quinqueradiata
Substrates and products: 1,3-diaminopropane + H2O + O2 -> 3-aminopropanal + NH3 + H2O2; 1,4-diaminobutane + H2O + O2 -> 4-aminobutanal + NH3 + H2O2; 1,5-diaminopentane + H2O + O2 -> 5-aminopentanal + NH3 + H2O2; 1,6-diaminohexane + H2O + O2 -> 6-aminohexanal + NH3 + H2O2; 1,7-diaminoheptane + H2O + O2 -> 7-aminoheptanal + NH3 + H2O2; 1,8-diaminooctane + H2O + O2 -> 8-aminooctanal + NH3 + H2O2; agmatine -> ?; histamine + H2O + O2 -> (imidazol-4-yl)acetaldehyde + NH3 + H2O2; RCH2NH2 + H2O + O2 -> RCHO + NH3 + H2O2; spermidine + H2O + O2 -> ?
Metals and ions: Al3+ (activates); Co2+ (activates); Manganese (Mn2+ activates); Zn2+ (activates)
Inhibitors (-): 2-mercaptoethanol (0.1 mM, 89% inhibition); aminoguanidine (0.03 mM, complete inhibition); Cu2+ (0.5 mM, 92% inhibition); Hg2+ (0.5 mM, complete inactivation); Iproniazid (0.03 mM, 84% inhibition); KMnO4 (0.1 mM, complete inhibition); Ni2+ (0.5 mM, 92% inhibition)
KM: 0.0146 mM for cadaverine
Specific activity: 21.1 µmol/min/mg
Source tissue: cecum
Subunits: dimer (1 * 80000 + 1 * 60000, SDS-PAGE)
Molecular weight: 60000 Da (1 * 80000 + 1 * 60000, SDS-PAGE); 80000 Da (1 * 80000 + 1 * 60000, SDS-PAGE); 140000 Da (gel filtration)
pH optimum: 7 (histamine); 7.5 (cadaverine)
Temperature optimum: 50 °C (25% activity at 20°C)
pH stability: 6 (unstable below); 7-8 (extremely unstable below pH 6.0 and above pH 9.0)
Thermal stability: 40 °C (stable below, unstable above 50°C); 60 °C (activity is completely lost after 30 min)

Suzuki, O.; Matsumoto, T. Purification and properties of diamine oxidase from human kidney (1987), Biogenic Amines, 4, 237-245.
Organisms: Homo sapiens
Substrates and products: 1,3-diaminopropane + H2O + O2 -> 3-aminopropanal + NH3 + H2O2 (109% of activity with putrescine); 1,4-diaminobutane + H2O + O2 -> 4-aminobutanal + NH3 + H2O2; 1,5-diaminopentane + H2O + O2 -> 5-aminopentanal + NH3 + H2O2 (most active); 1,6-diaminohexane + H2O + O2 -> 6-aminohexanal + NH3 + H2O2; 1,7-diaminoheptane + H2O + O2 -> 7-aminoheptanal + NH3 + H2O2; agmatine -> ? (14% of activity with putrescine); histamine + H2O + O2 -> (imidazol-4-yl)acetaldehyde + NH3 + H2O2 (28% of activity with putrescine); N-acetyl-1,4-diaminobutane + H2O + O2 -> N-acetyl-aminobutanal + acetylamine + H2O2 (8.6% of activity with putrescine); N-acetyl-1,5-diaminopentane + H2O + O2 -> N-acetyl-aminopentanal + acetylamine + H2O2 (3.8% of activity with putrescine); N-acetylcadaverine + H2O + O2 <=> ?; N1-acetyl-spermidine + H2O + O2 -> ? (8.6% of activity with putrescine); RCH2NH2 + H2O + O2 -> RCHO + NH3 + H2O2; spermidine + H2O + O2 -> ?
Inhibitors (-): 8-hydroxyquinoline (1 mM, 49.3% inhibition); aminoguanidine (1 mM, complete inhibition); Cuprizone; cyanide (1 mM, 76% inhibition); diethyldithiocarbamate (1 mM, complete inhibition); not inhibited by pargyline; NaN3; Quinacrine (1 mM, complete inhibition); Semicarbazide (1 mM, complete inhibition)
KM: 0.0172 mM for histamine; 0.0279 mM for cadaverine; 0.033 mM for putrescine; 0.625 mM for N1-acetylspermidine; 3.28 mM for N-acetylcadaverine; 5.71 mM for spermine; 9.52 mM for spermidine; 9.71 mM for acetylputrescine
Specific activity: 0.73 µmol/min/mg
Source tissue: kidney
Subunits: dimer (2 * 105000, SDS-PAGE)
Molecular weight: 105000 Da (2 * 105000, SDS-PAGE)
pH optimum: 6-6.5 (histane); 6.5 (putrescine and cadaverine); 8 (N1-acetylspermidine); 8.5 (acetylcadaverine); 9.5 (spermidine and spermine); 10-11 (acetylputrescine)
Stability: unstable in dilute solution or in frozen state
Storage: 500 mM ammonium sulfate, 500 mM potassium phosphate, pH 7.4, stable for at least 3 weeks
Purification: affinity chromatography on AH-Sepharose